An enzyme

This enzyme is Transferred to 7.5.2.2.
EC 3.6.3.18
Class: Hydrolases > Acting on acid anhydrides > Acting on acid anhydrides to catalyse transmembrane movement of substances

Comment
- Transferred entry: oligosaccharide-transporting ATPase. Now EC 7.5.2.2, ABC-type oligosaccharide transporter

History
- EC 3.6.3.18 created 2000, deleted 2018
